Oda2006_TollLikeR (BioModels MODEL2463683119) (part 4 of 5)

Publication: PMID 16738560

183. re367: PI3-P [ ] => PI3,4-P_sub_2 [ ]
184. re370: Complex(IRAK1/TRAF6/TIFA/Ubc13/Uev1A) (phosphorylated, phosphorylated, ubiquitinated, ubiquitinated) [ ] => Complex(IRAK1/TRAF6/TIFA/Ubc13/Uev1A) (phosphorylated, phosphorylated) [ ]
   catalyst: A20 [ ]
   PMID: 15334086
185. re371 (heterodimer association): MyD88 [ ] (s1470) + ST2L [ ] + TIRAP [ ] => Complex(ST2L/TIRAP/MyD88) [ ]
   PMID: 15004556 PMID: 15585304
186. re372 (heterodimer association): sST2_br_receptor [ ] + sST2 [ ] => Complex(sST2/sST2_br_receptor) [ ]
   PMID: 11359817
187. re373: TLR4 [  ] (gene) => TLR4 [  ] (RNA)
   possible inhibitor: Complex(sST2/sST2_br_receptor) [ ]
   PMID: 11359817
188. re374: TLR1 [  ] (gene) => TLR1 [  ] (RNA)
   possible inhibitor: Complex(sST2/sST2_br_receptor) [ ]
   PMID: 11359817
189. re375: 2 SIGIRR [ ] (s942) => SIGIRR [ ] (s943)
   PMID: 12925853
190. re376 (heterodimer association): SIGIRR [ ] (s943) + TRAF6 [ ] (s62) => Complex(TRAF6/SIGIRR) [ ]
   PMID: 12925853
191. re377 (heterodimer association): TLR5 [ ] + SIGIRR [ ] (s942) => Complex(TLR5/SIGIRR) [ ]
   PMID: 12925853
192. re378 (heterodimer association): Complex(TLR5/SIGIRR) [ ] + TRAF6 [ ] (s62) => Complex(TLR5/SIGIRR/TRAF6) [ ]
   PMID: 12925853
193. re379 (heterodimer association): TLR4 [ ] + SIGIRR [ ] (s942) => Complex(TLR4/SIGIRR) [ ]
   PMID: 12925853
194. re380 (heterodimer association): Complex(TLR4/SIGIRR) [ ] + TRAF6 [ ] (s62) => Complex(TLR4/SIGIRR/TRAF6) [ ]
   PMID: 12925853
195. re381 (heterodimer association): TLR9 [early endosome] + SIGIRR [ ] (s942) => Complex(TLR9/SIGIRR) [ ]
   PMID: 12925853
196. re382 (heterodimer association): Complex(TLR9/SIGIRR) [ ] + TRAF6 [ ] (s62) => Complex(TLR9/SIGIRR/TRAF6) [ ]
   PMID: 12925853
197. re383: Complex(TLR4 ligand/TLR4/MD-2) [ ] => a796_degraded [ ]
   catalyst: TRIAD3A [ ]
   PMID: 15107846
198. re384: Complex(TLR9/TLR9 ligand) [late endosome] => a839_degraded [ ]
   catalyst: TRIAD3A [ ]
   PMID: 15107846
199. re385 (heterodimer association): FADD [ ] + pro-caspase8 [ ] => Complex(FADD/pro-caspase8) [ ]
   catalysts: Complex(TIR domain/TIRAP/MyD88) [ ], Complex(TIR domain/MyD88) [ ]
   PMID: 10426996 PMID: 10880445 PMID: 12083783 PMID: 9685365 PMID: 11971008
200. re386 (dissociation): Complex(FADD/pro-caspase8) [ ] => caspase8 [ ] + FADD [ ]
   catalyst: Complex(FADD/pro-caspase8) [ ]
   PMID: 9659928 PMID: 9446604
201. re387 (catalysis): caspase8 [ ] => apoptosis [ ]
202. re388 (unknown transition): NUR77 [  ] (protein) => NUR77* [  ]
   possible catalysts: Complex(TLR2/TLR2 ligand) [ ], Complex(TLR4 ligand/TLR4/MD-2) [ ]
   PMID: 12782711
203. re389 (unknown catalysis): NUR77* [  ] => apoptosis [  ]
   PMID: 12782711
204. re391: Complex(MyD88/IRF7/TRAF6) [ ] => Complex(MyD88/IRF7/TRAF6) (ubiquitinated) [ ]
   possible catalysts: Ubc13 [ ], Uev1A [ ]
   PMID: 15361868
205. re392 (dissociation): Complex(MyD88/IRF7/TRAF6) (ubiquitinated) [ ] => IRF7 (phosphorylated) [ ] + MyD88 [ ] (s1470) + TRAF6 (ubiquitinated) [ ]
   possible catalysts: IKK_epsilon_ * [ ], TBK1* [ ], Complex(MyD88/IRF7/TRAF6) (ubiquitinated) [ ]
   PMID: 15361868 PMID: 12702806
206. re393 (transport): IRF7 (phosphorylated) [ ] => IRF7 (phosphorylated, phosphorylated) [  ]
207. re394 (heterodimer association): IRAK1c [ ] + TOLLIP [ ] => Complex(IRAK1c/TOLLIP) [ ]
   PMID: 16024789
208. re396 (heterodimer association): IRAK2 [ ] + Complex(TIR domain/TIRAP/MyD88/IRAK4) [ ] => Complex(TIR domain/TIRAP/MyD88/IRAK4/IRAK2) [ ]
   PMID: 11544529
209. re397: Triacetylated_br_lipoproteins [default] + Soluble factors [default] => TLR1/2 ligand [default]
   PMID: 12077222 PMID: 11120843
210. re398: Neisseria_br_Meningitides [default] => Soluble factors [default]
211. re399: Mycobacteria [default] => Triacetylated_br_lipoproteins [default]
212. re400: Bacteria [default] => Lipoprotein [default]
213. re401: Bacteria [default] => Lipopeptides [default]
214. re402: Gram(+) bacteria [default] => Peptidoglycan [default]
215. re403: Gram(+) bacteria [default] => Lipoteichoic acid [default]
216. re404: Bacteria [default] => Triacetylated_br_lipoproteins [default]
217. re405: Lipoprotein [default] + HSP70 [default] + Mannuronic_br_acid polymer [default] + Atypical_br_lipopolysaccharide [default] + LPS [default] + Porins [default] + Outer membrane_br_protein A [default] + Glycolipids [default] + CsgA [default] + Lipopeptides [default] + Lipoarabinomannan [default] + Phenol-soluble_br_modulin [default] + Peptidoglycan [default] + Lipoteichoic acid [default] + Glycoinositol-_br_phospholipids [default] + Zymosan [default] => TLR2 ligand [default]
   PMID: 10426996 PMID: 10549626 PMID: 10364168 PMID: 10490993 PMID: 11123271 PMID: 11994509 PMID: 11285258 PMID: 11823477 PMID: 11276206 PMID: 11179315 PMID: 10548109 PMID: 11836257 PMID: 11842086 PMID: 16164566 PMID: 11101872 PMID: 8975896 PMID: 15585605 PMID: 12807870 PMID: 15034087
218. re406: Mycobacteria [default] => Lipoarabinomannan [default]
219. re407: Staphylococcus_br_epidermidis [default] => Phenol-soluble_br_modulin [default]
220. re408: Trypanosoma_br_cruzi [default] => Glycoinositol-_br_phospholipids [default]
221. re409: Treponema_br_maltophilum [default] => Glycolipids [default]
222. re410: Neisseria [default] => Porins [default]
223. re411: Leptospira_br_interrogans [default] => Atypical_br_lipopolysaccharide [default]
224. re412: Porphyromonas_br_gingivalis [default] => Atypical_br_lipopolysaccharide [default]
225. re413: Fungi [default] => Zymosan [default]
226. re414 (unknown transition): Host [default] => HSP70 [default]
227. re415: Phenol-soluble_br_modulin [default] + Outer surface_br_protein A lipoprotein [default] + Diacetylated_br_lipopeptides [default] + STF [default] + Lipoteichoic acid [default] + Diacyl_br_lipopeptides [default] + Zymosan [default] => TLR2/6 ligand [default]
   PMID: 11123271 PMID: 11431423 PMID: 11095740 PMID: 10364168 PMID: 11441107 PMID: 12077222
228. re416: Viruses [default] => dsRNA [default]
229. re417: dsRNA [default] + mRNA [default] => TLR3 ligand [default]
   PMID: 11607032 PMID: 14729660 PMID: 15034087
230. re418: Gram(-) bacteria [default] => LPS [default]
231. re419: LPS [default] + Mannuronic_br_acid polymer [default] + HSP60 [default] + Taxol [default] + HSP70 [default] + HSP60 [default] + Type III repeat extra_br_domain A of fibronectin [default] + Oligosaccharides_br_of hyaluronic acid [default] + _beta_ -defensin2 [default] + Fibrinogen [default] + Polysaccharide fragment_br_of heparan sulphate [default] + Fusion_br_protein [default] + Envelope_br_protein [default] => TLR4 ligand [default]
   PMID: 9851930 PMID: 10644670 PMID: 11062499 PMID: 11854525 PMID: 11801686 PMID: 10623794 PMID: 11842086 PMID: 11150311 PMID: 11781369 PMID: 11994480 PMID: 11509636 PMID: 8975896 PMID: 12411706 PMID: 15034087
232. re420: Plants [default] => Taxol [default]
233. re421: RS virus [default] => Fusion_br_protein [default]
234. re422: MMT virus [default] => Envelope_br_protein [default]
235. re423: Clamydia_br_pneumoniae [default] => HSP60 [default]
236. re424 (unknown transition): Host [default] => Type III repeat extra_br_domain A of fibronectin [default]
237. re425 (unknown transition): Host [default] => Oligosaccharides_br_of hyaluronic acid [default]
238. re426 (unknown transition): Host [default] => Polysaccharide fragment_br_of heparan sulphate [default]
239. re427 (unknown transition): Host [default] => Fibrinogen [default]
240. re428 (unknown transition): Host [default] => HSP60 [default]
241. re429: Bacteria [default] => Flagellin [default]
242. re430: Flagellin [default] => TLR5 ligand [default]
   PMID: 11323673 PMID: 15034087
243. re431: Mycoplasma [default] => Diacyl_br_lipopeptides [default]
244. re432: Viruses [default] => ssRNA [default]
245. re433: ssRNA [default] + Imidazoquinoline [default] + Loxoribine [default] + Bropirimine [default] => TLR7 ligand [default]
   PMID: 11812998 PMID: 14976262 PMID: 14976261 PMID: 14579267 PMID: 15034087
246. re434: ssRNA [default] + Imidazoquinoline [default] => TLR8 ligand [default]
   PMID: 14976262 PMID: 12032557 PMID: 15034087
247. re435: Synthetic compounds [default] => Imidazoquinoline [default]
248. re436: Synthetic compounds [default] => Loxoribine [default]
249. re437: Synthetic compounds [default] => Bropirimine [default]
250. re438: Viruses [default] => Unmethylated_br_CpG DNA [default]
251. re439: Bacteria [default] => Unmethylated_br_CpG DNA [default]
252. re440: Unmethylated_br_CpG DNA [default] + CpG chromatin-_br_IgG2a complexes [default] => TLR9 ligand [default]
   PMID: 11130078 PMID: 11948342 PMID: 15034087
253. re442: Toxoplasma_br_gondii [default] => profilin-like_br_protein [default]
254. re443: Salmonella_br_enterica  [default] => CsgA [default]
255. re444: Klebsiella [default] => Outer membrane_br_protein A [default]
256. re445: Pseudomonas _br_aerug. [default] => Mannuronic_br_acid polymer [default]
257. re446: Borrelia_br_Burgdorferi [default] => Outer surface_br_protein A lipoprotein [default]
258. re447: Mycobacterium_br_ tuberculosis  [default] => STF [default]
259. re448: Mycobacteria [default] => Diacetylated_br_lipopeptides [default]
260. re449 (unknown transition): Host [default] => CpG chromatin-_br_IgG2a complexes [default]
261. re451 (unknown transition): Host [default] => mRNA [default]
262. re452 (unknown transition): Host [default] => _beta_ -defensin2 [default]
263. re454: Gram(+) bacteria [default] => Staphylococcus_br_epidermidis [default]
264. re456: Uropathogenic_br_bacteria [default] => ? [default]
265. re457: ? [default] + profilin-like_br_protein [default] => TLR11 ligand [default]
   PMID: 15001781 PMID: 15860593 PMID: 16111920
266. re458 (heterodimer association): PI3K(p150) [ ] + PI3K(Vps34p) [ ] => Complex(PI3K(Vps34p)/PI3K(p150)) [ ]
   PMID: 12010460
267. re459 (heterodimer association): sCD14 [default] + sTLR2 [ ] + TLR2 ligand [default] => Complex(TLR2 ligand/sTLR2/sCD14) [ ]
   PMID: 11986301 PMID: 15928677
268. re460 (heterodimer association): PI3K (p85) [ ] + PI3K (p110) [ ] => Complex(PI3K (p110)/PI3K (p85)) [ ]
269. re461: Complex(PI3K (p110)/PI3K (p85)) [ ] => Complex(PI3K (p110)/PI3K(p85)*) [ ]
   catalysts: Complex(TLR2/TLR2 ligand) (phosphorylated, phosphorylated) [ ], Complex(GTP/Ras) [ ], Complex(Cdc42/GTP) [ ], Complex(Rac1/GTP) [ ], MyD88 (phosphorylated) [ ], Complex(IL-1RI_br_ligand/IL-1RI/IL-1RAcP) (phosphorylated) [ ], Complex(TLR3/TLR3 ligand) (phosphorylated, phosphorylated) [vesicle], Complex(Rac1*/GTP) [ ]
   PMID: 11101877 PMID: 7629060 PMID: 8034624 PMID: 10816416 PMID: 8645157 PMID: 12616480 PMID: 15502848 PMID: 9821957 PMID: 15044087
270. re462 (heterodimer association): Complex(Rab5/GTP) [ ] + Complex(EEA1/PI(3)P) [early endosome] + Complex(NSF/Syntaxin 13) [ ] => Complex(NSF/Syntaxin 13/EEA1/PI(3)P/Rab5/GTP) [early endosome]
   PMID: 14751759 PMID: 10891392 PMID: 10458612
271. re463 (heterodimer association): Complex(TLR9/TLR9 ligand) [late endosome] + Complex(GTP/Ras) [ ] => Complex(Ras/GTP/TLR9/TLR9 ligand) [ ]
   PMID: 12867418
272. re464 (catalysis): caspase9 [ ] => apoptosis [ ]
273. re465: MEKK1 [ ] => MEKK1* [ ]
   catalysts: Complex(Cdc42/GTP) [ ], Complex(Rac1/GTP) [ ], Complex(IRAK1/TRAF6/TIFA/Ubc13/Uev1A) (phosphorylated, phosphorylated, ubiquitinated, ubiquitinated) [ ]
   PMID: 10346818 PMID: 10346818
274. re466: MEKK1* [ ] => MEKK1* (ubiquitinated) [ ]
   catalyst: MEKK1* [ ]
   PMID: 12456688
275. re467: MEKK1* (ubiquitinated) [ ] => a1901_degraded [ ]
   PMID: 12456688
276. re468: PAK1 [ ] => PAK1* [ ]
   catalysts: Complex(Cdc42/GTP) [ ], Complex(Rac1/GTP) [ ]
   PMID: 9351825
277. re469: PAK1* [ ] => PAK1* (phosphorylated) [ ]
   catalyst: PAK1* [ ]
   PMID: 11950587 PMID: 10551809
278. re470: Raf-1 [ ] => Raf-1* [ ]
   catalyst: Complex(Ras/GTP/TLR9/TLR9 ligand) [ ]
   possible catalyst: phosphatidic_br_acid [ ]
   PMID: 12127063 PMID: 8626548
279. re471: Raf-1* [ ] => Raf-1* (phosphorylated, phosphorylated) [ ]
   catalysts: c-Src [ ], PAK1* (phosphorylated) [ ]
   PMID: 9351825
280. re473: Raf-1* (phosphorylated, phosphorylated) [ ] => Raf-1 (phosphorylated, phosphorylated) [ ]
   PMID: 12127063
281. re474 (transport): TOLLIP [ ] => TOLLIP* [ ]
   catalysts: PI3,4,5-P_sub_3 [ ], PI3-P [ ]
   PMID: 15140579
282. re476: c-Fos [  ] => c-Fos (phosphorylated, phosphorylated, phosphorylated, phosphorylated, phosphorylated, phosphorylated) [  ]
   catalysts: ERK1_br_ERK2 (phosphorylated, phosphorylated) [  ], JNK (phosphorylated, phosphorylated) [  ]
   PMID: 15136564
283. re477: c-Fos (phosphorylated, phosphorylated, phosphorylated, phosphorylated, phosphorylated, phosphorylated) [  ] => c-Fos [  ]
   catalyst: PP2A_br_PP2B [  ]
   PMID: 15136564
284. re478: c-Jun [  ] => c-Jun (phosphorylated, phosphorylated) [  ] (s1073)
   catalyst: JNK (phosphorylated, phosphorylated) [  ]
   PMID: 8137421 PMID: 8224842
285. re480: c-Fos [  ] => a1910_degraded [  ]
286. re481: c-Jun [  ] => a1909_degraded [  ]
287. re484 (known transition omitted): c-jun [  ] => c-Jun [  ]
   modifiers: c-Jun (phosphorylated, phosphorylated) [  ] (s1081), Complex(c-Jun/c-Fos) (phosphorylated, phosphorylated, phosphorylated, phosphorylated, phosphorylated, phosphorylated, phosphorylated, phosphorylated) [  ], Complex(CBP/CREB/CRE site) (phosphorylated) [  ]
   PMID: 10471787
288. re485 (known transition omitted): c-fos [  ] => c-Fos [  ]
   modifiers: Complex(c-Jun/c-Fos) (phosphorylated, phosphorylated, phosphorylated, phosphorylated, phosphorylated, phosphorylated, phosphorylated, phosphorylated) [  ], Complex(CBP/CREB/CRE site) (phosphorylated) [  ], Complex(SRE/Elk-1) (phosphorylated, phosphorylated) [  ]
   PMID: 12939274 PMID: 1722028 PMID: 1339307 PMID: 15314185
289. re486: Elk-1 (phosphorylated, phosphorylated) [  ] => Elk-1 [  ]
   catalyst: PP2B [  ]
   PMID: 10329725
290. re487: ERK1_br_ERK2 (phosphorylated, phosphorylated) [  ] => ERK1_br_ERK2 [  ]
   catalyst: MKP [  ]
   PMID: 8221888
291. re488: 2 CREB [  ] (s1087) => CREB [  ] (s1088)
   PMID: 8319595
292. re492 (heterodimer association): CREB [  ] (s1088) + CRE site [  ] => Complex(CRE site/CREB) [  ]
   PMID: 11013247 PMID: 8662719
293. re493: Complex(CRE site/CREB) [  ] => Complex(CRE site/CREB) (phosphorylated) [  ]
   catalysts: PKA [  ], MSK1 (phosphorylated, phosphorylated, phosphorylated, phosphorylated, phosphorylated) [  ], Complex(CaM*/CaMKII) (phosphorylated) [  ]
   possible catalyst: MAPKAPK2 (phosphorylated, phosphorylated) [  ]
   PMID: 2573431 PMID: 1646483 PMID: 11013247 PMID: 8662719 PMID: 8887554 PMID: 9687510 PMID: 15496409
294. re494 (heterodimer association): Complex(CRE site/CREB) (phosphorylated) [  ] + CBP [  ] => Complex(CBP/CREB/CRE site) (phosphorylated) [  ]
   PMID: 8413673
295. re495: Complex(CRE site/CREB) (phosphorylated) [  ] => Complex(CRE site/CREB) (phosphorylated, phosphorylated) [  ]
   catalyst: Complex(CaM*/CaMKII) (phosphorylated) [  ]
   PMID: 11013247
296. re496 (dissociation): Complex(CBP/CREB/CRE site) (phosphorylated) [  ] => CBP [  ] + Complex(CRE site/CREB) (phosphorylated, phosphorylated) [  ]
   catalyst: Complex(CaM*/CaMKII) (phosphorylated) [  ]
   PMID: 11013247
297. re497: Mnk1 [ ] => Mnk1 (phosphorylated) [ ]
   catalysts: ERK1_br_ERK2 (phosphorylated, phosphorylated) [ ] (s572), p38_beta_ 2MAPK (phosphorylated, phosphorylated) [ ], p38_alpha_ MAPK (phosphorylated, phosphorylated) [ ]
   PMID: 9155017 PMID: 9155018
298. re498: Mnk2 [ ] => Mnk2 (phosphorylated) [ ]
   catalyst: ERK1_br_ERK2 (phosphorylated, phosphorylated) [ ] (s572)
   PMID: 9155017
299. re500: eIF-4E [ ] => eIF-4E (phosphorylated) [ ]
   catalyst: Mnk1 (phosphorylated) [ ]
   PMID: 9155017
300. re501: MAPKAPK2 [  ] => MAPKAPK2 (phosphorylated) [  ]
   catalysts: p38_alpha_ MAPK (phosphorylated, phosphorylated) [  ], p38_beta_ 2MAPK (phosphorylated, phosphorylated) [  ]
   PMID: 9207191 PMID: 9768359 PMID: 12171911
301. re504: MBP [ ] => MBP (phosphorylated) [ ]
   catalysts: ERK1_br_ERK2 (phosphorylated, phosphorylated) [ ] (s572), p38_beta_ 2MAPK (phosphorylated, phosphorylated) [ ], p38_alpha_ MAPK (phosphorylated, phosphorylated) [ ]
   PMID: 9207191 PMID: 1705548
302. re505 (transport): MKK6 (phosphorylated) [ ] => MKK6 (phosphorylated) [  ]
   PMID: 9768359
303. re508 (transport): p38_alpha_ MAPK (phosphorylated, phosphorylated) [  ] => p38_alpha_ MAPK (phosphorylated, phosphorylated) [ ]
   catalyst: MAPKAPK2 (phosphorylated, phosphorylated) [ ]
   PMID: 9768359
304. re509 (transport): p38_beta_ 2MAPK (phosphorylated, phosphorylated) [  ] => p38_beta_ 2MAPK (phosphorylated, phosphorylated) [ ]
305. re510: MAPKAPK2 (phosphorylated) [  ] => MAPKAPK2 (phosphorylated, phosphorylated) [  ]
   catalyst: MAPKAPK2 (phosphorylated) [  ]
   PMID: 12171911
306. re512 (transport): MAPKAPK2 (phosphorylated, phosphorylated) [  ] => MAPKAPK2 (phosphorylated, phosphorylated) [ ]
   possible catalyst: pellino3 [ ]
   PMID: 9768359 PMID: 15917247
307. re513 (heterodimer association): pellino3 [ ] + IRAK1 [ ] => Complex(pellino3/IRAK1) [ ]
   PMID: 15917247
308. re514: HSP27 [ ] => HSP27 (phosphorylated, phosphorylated, phosphorylated) [ ]
   catalyst: MAPKAPK2 (phosphorylated, phosphorylated) [ ]
   PMID: 1332886
309. re515: HSP25 [ ] => HSP25 (phosphorylated, phosphorylated) [ ]
   catalyst: MAPKAPK2 (phosphorylated, phosphorylated) [ ]
   PMID: 1332886
310. re516 (transport): JNK (phosphorylated, phosphorylated) [ ] => JNK (phosphorylated, phosphorylated) [  ]
   PMID: 9195981 PMID: 15093613 PMID: 9069263
311. re517: c-Jun (phosphorylated, phosphorylated) [  ] (s1073) => c-Jun (phosphorylated, phosphorylated) [  ] (s1081)
   PMID: 9069263
312. re518 (heterodimer association): c-Jun (phosphorylated, phosphorylated) [  ] (s1073) + c-Fos (phosphorylated, phosphorylated, phosphorylated, phosphorylated, phosphorylated, phosphorylated) [  ] => Complex(c-Jun/c-Fos) (phosphorylated, phosphorylated, phosphorylated, phosphorylated, phosphorylated, phosphorylated, phosphorylated, phosphorylated) [  ]
   PMID: 15136564 PMID: 9069263
313. re519 (catalysis): eIF-4E (phosphorylated) [ ] => translation [ ]
314. re520: c-Myc [  ] => c-Myc (phosphorylated, phosphorylated) [  ]
   catalyst: ERK1_br_ERK2 (phosphorylated, phosphorylated) [  ]
   PMID: 1748630 PMID: 8386367
315. re521 (catalysis): c-Myc (phosphorylated, phosphorylated) [  ] => cell cycle [  ]
316. re522 (transport): PDK1 [ ] => PDK1* [ ]
   catalyst: PI3,4,5-P_sub_3 [ ]
   PMID: 9637919
317. re523: PDK1* [ ] => PDK1* (phosphorylated) [ ]
   catalyst: PDK1* [ ]
   PMID: 10455013 PMID: 12923190
318. re524 (transport): Akt [ ] => Akt* [ ]
   catalyst: PI3,4,5-P_sub_3 [ ]
   PMID: 12829245
319. re525: Akt* [ ] => Akt* (phosphorylated) [ ]
   possible catalysts: Akt* [ ], PDK2 [ ]
   PMID: 12829245
320. re526: Akt* (phosphorylated) [ ] => Akt* (phosphorylated, phosphorylated) [ ]
   catalyst: PDK1* (phosphorylated) [ ]
   possible catalyst: Complex(Ubc13/Uev1A/TRAF6/TAB2_br_TAB3/TAK1/TAB1) (ubiquitinated, phosphorylated, ubiquitinated, phosphorylated, phosphorylated) [ ]
   PMID: 11129660
321. re527 (transport): Akt* (phosphorylated, phosphorylated) [ ] => Akt (phosphorylated, phosphorylated) [ ]
   PMID: 12829245
322. re528 (transport): BTK [ ] => BTK* [ ]
   catalyst: PI3,4,5-P_sub_3 [ ]
   possible catalyst: LPS [ ]
   PMID: 15081522 PMID: 9159207
323. re529: BTK* [ ] => BTK* (phosphorylated) [ ]
   possible catalyst: Src kinases* [ ]
   PMID: 9188445 PMID: 7515809 PMID: 10565609 PMID: 14515267 PMID: 9151903
324. re530: BTK* (phosphorylated) [ ] => BTK* [ ]
   catalyst: PP1 [ ]
   PMID: 10565609
325. re531: BTK* (phosphorylated) [ ] => BTK* (phosphorylated, phosphorylated) [ ]
   catalyst: BTK* (phosphorylated) [ ]
   PMID: 15081522
326. re532: BTK* (phosphorylated, phosphorylated) [ ] => BTK (phosphorylated, phosphorylated, ubiquitinated) [ ]
   catalyst: c-Cbl (phosphorylated) [ ]
   PMID: 7629518 PMID: 12771181 PMID: 15081522
327. re538 (heterodimer association): Complex(TIR domain/TIRAP/MyD88) [ ] + IRAK4 [ ] => Complex(TIR domain/TIRAP/MyD88/IRAK4) [ ]
   PMID: 11960013
328. re539 (heterodimer association): MyD88 [ ] (s1470) + TRAF6 [ ] (s62) + IRF7 [ ] => Complex(MyD88/IRF7/TRAF6) [ ]
   catalysts: Complex(TLR8/TLR8 ligand) [endosome], Complex(TLR7/TLR7 ligand) [endosome], Complex(TLR9/TLR9 ligand) [late endosome]
   PMID: 15361868
329. re540: phosphatidic_br_acid [ ] => DAG [ ]
   catalyst: phosphatidic acid_br_phosphatase  [ ]
   PMID: 8312127
330. re541: GSK3_beta [ ] => GSK3_beta (phosphorylated) [ ]
   catalyst: Akt (phosphorylated, phosphorylated) [ ]
   PMID: 16007092
331. re544 (transport): GSK3_beta [ ] <=> GSK3_beta [  ]
332. re546 (dissociation): Complex(CBP/CREB/CRE site) (phosphorylated) [  ] => CREB (phosphorylated, phosphorylated) [  ] + CBP [  ] + CRE site [  ]
   catalyst: GSK3_beta [  ]
   PMID: 11579131 PMID: 16007092
333. re547 (heterodimer association): Complex(IRAK1c/TOLLIP) [ ] + TRAF6 [ ] (s62) + Complex(TIR domain/MyD88/IRAK4) [ ] => Complex(IRAK1c/TRAF6/IRAK4/MyD88/TIR domain/TOLLIP) [ ]
   possible catalysts: CpG [ ], LPS [ ]
   PMID: 16024789
334. re548 (dissociation): Complex(Raf-1/14-3-3) (phosphorylated) [ ] => Raf-1 [ ] + 14-3-3 [ ]
   catalyst: Complex(PP2A_br_B subunit/PP2A_br_C subunit/PP2A_br_A subunit) [ ]
   PMID: 12932319 PMID: 12127063
335. re549 (heterodimer association): Raf-1 (phosphorylated) [ ] + 14-3-3 [ ] => Complex(Raf-1/14-3-3) (phosphorylated) [ ]
   PMID: 12932319 PMID: 12127063
336. re551 (heterodimer association): TRAF6 [ ] (s62) + Complex(IRAK1/IRAK4/MyD88/TIRAP/TIR domain) (phosphorylated, phosphorylated) [ ] + Ubc13 [ ] + Uev1A [ ] + TIFA [ ] => Complex(IRAK1/TRAF6/TIFA/Uev1A/Ubc13/IRAK4/MyD88/TIRAP/TIR domain) (phosphorylated, phosphorylated) [ ]
   PMID: 12566447 PMID: 12242293 PMID: 11057907
337. re552 (heterodimer association): MEKK3 [ ] + Complex(IRAK1/TRAF6/TIFA/Ubc13/Uev1A) (phosphorylated, phosphorylated, ubiquitinated, ubiquitinated) [ ] => Complex(IRAK1/TRAF6/MEKK3/TIFA/Ubc13/Uev1A) (phosphorylated, phosphorylated, ubiquitinated, ubiquitinated) [ ]
   possible catalysts: IL-1 [ ], LPS [ ]
   PMID: 14661019
338. re557: MSK1 [  ] => MSK1 (phosphorylated, phosphorylated) [  ]
   catalysts: p38_beta_ 2MAPK (phosphorylated, phosphorylated) [  ], p38_alpha_ MAPK (phosphorylated, phosphorylated) [  ], ERK1_br_ERK2 (phosphorylated, phosphorylated) [  ]
   PMID: 9687510 PMID: 15568999 PMID: 15496409
339. re558: MSK1 (phosphorylated, phosphorylated) [  ] => MSK1 (phosphorylated, phosphorylated, phosphorylated, phosphorylated, phosphorylated) [  ]
   catalyst: MSK1 (phosphorylated, phosphorylated) [  ]
   PMID: 15568999
340. re559: histone H3 [  ] => histone H3 (phosphorylated) [  ]
   catalyst: MSK1 (phosphorylated, phosphorylated, phosphorylated, phosphorylated, phosphorylated) [  ]
   PMID: 10469656
341. re560: HMG-14 [  ] => HMG-14 (phosphorylated) [  ]
   catalyst: MSK1 (phosphorylated, phosphorylated, phosphorylated, phosphorylated, phosphorylated) [  ]
   PMID: 10469656
342. re561 (catalysis): histone H3 (phosphorylated) [  ] => transcription [  ]
343. re562 (catalysis): HMG-14 (phosphorylated) [  ] => transcription [  ]
344. re564 (known transition omitted): NF-_kappa_ B1 [ ] => NF-_kappa_ B1_br_(p105) [ ]
   PMID: 9529257
345. re565: NF-_kappa_ B1 [ ] => NF-_kappa_ B_br_(p50) [ ]
   PMID: 9529257 PMID: 15371334
346. re566: NF-_kappa_ B1_br_(p105) [ ] => NF-_kappa_ B1_br_(p105) (phosphorylated, phosphorylated) [ ]
   catalyst: Complex(IKK_alpha/IKK_beta/IKK_gamma) (phosphorylated, phosphorylated) [ ]
   PMID: 11158290 PMID: 15778223 PMID: 10469655 PMID: 11297557 PMID: 12482991 PMID: 15371334 PMID: 14673179 PMID: 8626394 PMID: 8649779 PMID: 11350967
347. re568 (dissociation): Complex(TPL2_br_(p52)/NF-_kappa_ B1_br_(p105)) [ ] => NF-_kappa_ B1_br_(p105) (phosphorylated, phosphorylated) [ ] + TPL2_br_(p52) [ ]
   catalyst: Complex(IKK_alpha/IKK_beta/IKK_gamma) (phosphorylated, phosphorylated) [ ]
   PMID: 15778223 PMID: 15199157
348. re569: NF-_kappa_ B1_br_(p105) (phosphorylated, phosphorylated) [ ] => NF-_kappa_ B1_br_(p105) (phosphorylated, ubiquitinated, phosphorylated) [ ]
   catalyst: _beta_ TrCP2 [ ]
   PMID: 10835356 PMID: 11158290 PMID: 12482991
349. re571: 2 NF-_kappa_ B_br_(p50) [ ] => NF-_kappa_ B_br_(p50) (phosphorylated) [ ]
   catalyst: PKAc [ ]
   PMID: 15642694 PMID: 10469655 PMID: 9218802
350. re574: NF-_kappa_ B1_br_(p105) [ ] => NF-_kappa_ B_br_(p50) [ ] + a399_degraded [ ]
   PMID: 1956402 PMID: 8087845 PMID: 15371334
351. re575 (heterodimer association): NF-_kappa_ B1_br_(p105) [ ] + NF-_kappa_ B_br_(p50) [ ] => Complex(NF-_kappa_ B_br_(p50)/NF-_kappa_ B1_br_(p105)) [ ]
   PMID: 9218802 PMID: 11158290 PMID: 8649779 PMID: 11350967 PMID: 15371334
352. re576 (dissociation): Complex(NF-_kappa_ B_br_(p50)/NF-_kappa_ B1_br_(p105)) [ ] => NF-_kappa_ B_br_(p50) [ ] + NF-_kappa_ B1_br_(p105) [ ]
   catalyst: Bcl-3 [ ]
   PMID: 9218802
353. re577: NF-_kappa_ B1_br_(p105) (phosphorylated, ubiquitinated, phosphorylated) [ ] => a2069_degraded [ ]
   PMID: 11158290
354. re579: NF-_kappa_ B1_br_(p105) (phosphorylated, phosphorylated) [ ] => NF-_kappa_ B1_br_(p105) (phosphorylated, ubiquitinated, phosphorylated) [ ]
   catalyst: UbcH5a [ ]
   PMID: 14673179 PMID: 8626394 PMID: 15371334
355. re580: NF-_kappa_ B1_br_(p105) (phosphorylated, ubiquitinated, phosphorylated) [ ] => NF-_kappa_ B_br_(p50) [ ] + a399_degraded [ ]
   PMID: 14673179 PMID: 8626394 PMID: 15371334
356. re581: Complex(IKK_alpha/IKK_beta/IKK_gamma) (phosphorylated, phosphorylated) [ ] => Complex(IKK_gamma/IKK_alpha/IKK_beta) (phosphorylated, phosphorylated, phosphorylated) [ ]
   catalyst: Complex(IKK_alpha/IKK_beta/IKK_gamma) (phosphorylated, phosphorylated) [ ]
   PMID: 10195894